Reaction: alpha-ribazole 5'-phosphate (MNXM1224) + H2O (WATER) = alpha-ribazole (MNXM729592) + phosphate (MNXM9)
Mass and charge balanced.
Compounds:
- alpha-ribazole 5'-phosphate (MNXM1224; chebi:57918), C14H17N2O7P, charge -2, SMILES CC1=C(C)C=C2C(=C1)N=CN2[C@H]1O[C@H](COP(=O)([O-])[O-])[C@@H](O)[C@H]1O
- H2O (WATER; mnx:WATER), H2O, charge 0, SMILES [H]O[H]
- alpha-ribazole (MNXM729592; chebi:10329), C14H18N2O4, charge 0, SMILES CC1=C(C)C=C2C(=C1)N=CN2[C@H]1O[C@H](CO)[C@@H](O)[C@H]1O
- phosphate (MNXM9; chebi:43474), HO4P, charge -2, SMILES [H]OP(=O)([O-])[O-]

The same reaction in each source database:
- BiGG: Phosphate + N1-(alpha-D-ribosyl)-5,6-dimethylbenzimidazole = N1-(5-Phospho-alpha-D-ribosyl)-5,6-dimethylbenzimidazole + H2O H2O
- KEGG: N1-(5-Phospho-alpha-D-ribosyl)-5,6-dimethylbenzimidazole + H2O <=> alpha-Ribazole + Orthophosphate
- MetaCyc: alpha-ribazole 5'-phosphate + H2O => alpha-ribazole + phosphate
- Rhea: alpha-ribazole 5'-phosphate + H2O = alpha-ribazole + phosphate
- ModelSEED: H2O + alpha-Ribazole 5'-phosphate = Phosphate + alpha-Ribazole
- VMH: Water + N1-(5-Phospho-alpha-D-ribosyl)-5,6-dimethylbenzimidazole => hydrogenphosphate + N1-(alpha-D-ribosyl)-5,6-dimethylbenzimidazole

Names: Alpha-ribazole 5-phosphate phosphatase; R04594; CobC; adenosylcobalamin phosphatase; adenosylcobalamin/alpha-ribazole phosphatase; adenosylcobalamin/alpha-ribazole-5'-phosphate phosphohydrolase; alpha-ribazole 5-phosphate phosphatase; alpha-ribazole phosphatase
EC numbers: 3.1.3.73 (adenosylcobalamin/alpha-ribazole phosphatase)
Source identifiers: BiGG RZ5PP, KEGG R04594, MetaCyc RXN-16788, Rhea 24456, ModelSEED rxn03150, VMH RZ5PP
MetaNetX MNXR104116
